Left side:
- a ganglioside GQ1c [α-Neu5Ac-(2→3)-β-Gal-(1→3)-β-GalNAc-(1→4)-[α-Neu5Ac-(2→8)-α-Neu5Ac-(2→8)-α-Neu5Ac-(2→3)]-β-Gal-(1→4)-β-Glc-Cer(4−)]: CHEBI:90513; formula C74H114N6O55R2, charge -4; SMILES *C(=O)N[C@@H](CO[C@@H]1O[C@H](CO)[C@@H](O[C@@H]2O[C@H](CO)[C@H](O[C@@H]3O[C@H](CO)[C@H](O)[C@H](O[C@@H]4O[C@H](CO)[C@H](O)[C@H](O[C@]5(C(=O)[O-])C[C@H](O)[C@@H](NC(C)=O)[C@H]([C@H](O)[C@H](O)CO)O5)[C@H]4O)[C@H]3NC(C)=O)[C@H](O[C@]3(C(=O)[O-])C[C@H](O)[C@@H](NC(C)=O)[C@H]([C@H](O)[C@@H](CO)O[C@]4(C(=O)[O-])C[C@H](O)[C@@H](NC(C)=O)[C@H]([C@H](O)[C@@H](CO)O[C@]5(C(=O)[O-])C[C@H](O)[C@@H](NC(C)=O)[C@H]([C@H](O)[C@H](O)CO)O5)O4)O3)[C@H]2O)[C@H](O)[C@H]1O)[C@@H](*)O
- CMP-N-acetyl-beta-neuraminate [CMP-N-acetyl-β-neuraminate(2−)]: CHEBI:57812; formula C20H29N4O16P, charge -2; SMILES CC(=O)N[C@H]1[C@H]([C@H](O)[C@H](O)CO)O[C@](OP(=O)([O-])OC[C@H]2O[C@@H](n3ccc(N)nc3=O)[C@H](O)[C@@H]2O)(C(=O)[O-])C[C@@H]1O
Right side:
- a ganglioside GP1c [α-Neu5Ac-(2→8)-α-Neu5Ac-(2→3)-β-Gal-(1→3)-β-GalNAc-(1→4)-[α-Neu5Ac-(2→8)-α-Neu5Ac-(2→8)-α-Neu5Ac-(2→3)]-β-Gal-(1→4)-β-Glc-Cer(5−)]: CHEBI:90512; formula C85H130N7O63R2, charge -5; SMILES *C(=O)N[C@@H](CO[C@@H]1O[C@H](CO)[C@@H](O[C@@H]2O[C@H](CO)[C@H](O[C@@H]3O[C@H](CO)[C@H](O)[C@H](O[C@@H]4O[C@H](CO)[C@H](O)[C@H](O[C@]5(C(=O)[O-])C[C@H](O)[C@@H](NC(C)=O)[C@H]([C@H](O)[C@@H](CO)O[C@]6(C(=O)[O-])C[C@H](O)[C@@H](NC(C)=O)[C@H]([C@H](O)[C@H](O)CO)O6)O5)[C@H]4O)[C@H]3NC(C)=O)[C@H](O[C@]3(C(=O)[O-])C[C@H](O)[C@@H](NC(C)=O)[C@H]([C@H](O)[C@@H](CO)O[C@]4(C(=O)[O-])C[C@H](O)[C@@H](NC(C)=O)[C@H]([C@H](O)[C@@H](CO)O[C@]5(C(=O)[O-])C[C@H](O)[C@@H](NC(C)=O)[C@H]([C@H](O)[C@H](O)CO)O5)O4)O3)[C@H]2O)[C@H](O)[C@H]1O)[C@@H](*)O
- CMP [cytidine 5'-monophosphate(2−)]: CHEBI:60377; formula C9H12N3O8P, charge -2; SMILES Nc1ccn([C@@H]2O[C@H](COP(=O)([O-])[O-])[C@@H](O)[C@H]2O)c(=O)n1
- H(+) [hydron]: CHEBI:15378; formula H, charge 1; SMILES [H+]
Reaction SMILES (left to right): *C(=O)N[C@@H](CO[C@@H]1O[C@H](CO)[C@@H](O[C@@H]2O[C@H](CO)[C@H](O[C@@H]3O[C@H](CO)[C@H](O)[C@H](O[C@@H]4O[C@H](CO)[C@H](O)[C@H](O[C@]5(C(=O)[O-])C[C@H](O)[C@@H](NC(C)=O)[C@]([H])([C@H](O)[C@H](O)CO)O5)[C@H]4O)[C@H]3NC(C)=O)[C@H](O[C@]3(C(=O)[O-])C[C@H](O)[C@@H](NC(C)=O)[C@]([H])([C@H](O)[C@@H](CO)O[C@]4(C(=O)[O-])C[C@H](O)[C@@H](NC(C)=O)[C@]([H])([C@H](O)[C@@H](CO)O[C@]5(C(=O)[O-])C[C@H](O)[C@@H](NC(C)=O)[C@]([H])([C@H](O)[C@H](O)CO)O5)O4)O3)[C@H]2O)[C@H](O)[C@H]1O)[C@@H](*)O.[H][C@@]1([C@H](O)[C@H](O)CO)O[C@](OP(=O)([O-])OC[C@H]2O[C@@H](N3C=CC(N)=NC3=O)[C@H](O)[C@@H]2O)(C(=O)[O-])C[C@H](O)[C@H]1NC(C)=O>>*C(=O)N[C@@H](CO[C@@H]1O[C@H](CO)[C@@H](O[C@@H]2O[C@H](CO)[C@H](O[C@@H]3O[C@H](CO)[C@H](O)[C@H](O[C@@H]4O[C@H](CO)[C@H](O)[C@H](O[C@]5(C(=O)[O-])C[C@H](O)[C@@H](NC(C)=O)[C@]([H])([C@H](O)[C@@H](CO)O[C@]6(C(=O)[O-])C[C@H](O)[C@@H](NC(C)=O)[C@]([H])([C@H](O)[C@H](O)CO)O6)O5)[C@H]4O)[C@H]3NC(C)=O)[C@H](O[C@]3(C(=O)[O-])C[C@H](O)[C@@H](NC(C)=O)[C@]([H])([C@H](O)[C@@H](CO)O[C@]4(C(=O)[O-])C[C@H](O)[C@@H](NC(C)=O)[C@]([H])([C@H](O)[C@@H](CO)O[C@]5(C(=O)[O-])C[C@H](O)[C@@H](NC(C)=O)[C@]([H])([C@H](O)[C@H](O)CO)O5)O4)O3)[C@H]2O)[C@H](O)[C@H]1O)[C@@H](*)O.NC1=NC(=O)N([C@@H]2O[C@H](COP(=O)([O-])[O-])[C@@H](O)[C@H]2O)C=C1.[H+]
Status: preliminary, chemically balanced.

These participants make up RHEA:80031: a ganglioside GQ1c + CMP-N-acetyl-beta-neuraminate = a ganglioside GP1c + CMP + H(+)
General form of 1 reaction(s):
- a ganglioside GQ1c (d18:1(4E)) + CMP-N-acetyl-beta-neuraminate = a ganglioside GP1c (d18:1(4E)) + CMP + H(+) (RHEA:47592)
